Organism: Yersinia pestis

Sub-pathway: 1,4-dihydroxy-2-naphthoate from chorismate
Step 2 of 7: 2-succinyl-5-enolpyruvyl-6-hydroxy-3-cyclohexene-1-carboxylate synthase, gene menD (YPO2527), UniProt Q7CJ76, EC 2.2.1.9
  isochorismate + 2-oxoglutarate + H(+) = 5-enolpyruvoyl-6-hydroxy-2-succinyl-cyclohex-3-ene-1-carboxylate + CO2 [RHEA:25593]
  Cofactors: Mg(2+), Mn(2+), thiamine diphosphate
  Function: Catalyzes the thiamine diphosphate-dependent decarboxylation of 2-oxoglutarate and the subsequent addition of the resulting succinic semialdehyde-thiamine pyrophosphate anion to isochorismate to yield 2-succinyl-5-enolpyruvyl-6-hydroxy-3-cyclohexene-1-carboxylate (SEPHCHC).
  Evidence for the pathway: by sequence model
Step 3 of 7: 2-succinyl-6-hydroxy-2,4-cyclohexadiene-1-carboxylate synthase, gene menH (YPO2526), UniProt Q7CJ75, EC 4.2.99.20
  5-enolpyruvoyl-6-hydroxy-2-succinyl-cyclohex-3-ene-1-carboxylate = (1R,6R)-6-hydroxy-2-succinyl-cyclohexa-2,4-diene-1-carboxylate + pyruvate [RHEA:25597]
  Evidence for the pathway: by sequence model
Step 4 of 7: o-succinylbenzoate synthase, gene menC (YPO2524), UniProt P58487, EC 4.2.1.113
  (1R,6R)-6-hydroxy-2-succinyl-cyclohexa-2,4-diene-1-carboxylate = 2-succinylbenzoate + H2O [RHEA:10196]
  Cofactors: a divalent metal cation
  Evidence for the pathway: by sequence model

Pathway: 1,4-dihydroxy-2-naphthoate biosynthesis (quinol/quinone metabolism) in Yersinia pestis.
